XRCC6
Type: protein
Organism: Homo sapiens
Identifier: P12956
Protein name: DNA repair protein Ku70

Targets:
1. XRCC6 is a component of DNA-PK (complex). PMID 17308091
2. XRCC6 up-regulates PRKDC by relocalization. PMID 19133841
3. XRCC6 up-regulates the activity of UBE2S by relocalization. PMID 27593939